# Congenital Osteopetrosis
Organism: Homo sapiens
Source: DisGeNet, disease

Members (3):
- CLCN7, FERMT3, TNFSF11